Sialylation pathway in eukaryotes
Reconstruction of the sialylation pathway in the ancestor of eukaryotes. Daniel Petit, et al. Sci Rep. 2018;8:2946. PMC5811610, F6

Schematic illustrating the proposed scenario of evolution of the sialylation pathway in eukaryotes. The model presented here summarizes the data presented in this study and is based on prior literature. The five eukaryotic groups of opisthokonts, Amoebozoa, SAR, Hacrobia and Archaeplastida and only a few lineages among these groups are represented. The two pathways of sialic acid synthesis represented in the Stramenopiles and Ascomycota (Fungi) exist in fact in two different species of these lineages. Of note, the NanT enzyme found in Fungi concerns essentially Basidiomycota. Abbreviations used are indicated as follows: 2-epimerase: UDP-GlcNAc-2-epimerase; CMAS: CMP-Sialic acid synthetase; ST: sialyltransferases; Neu1: sialidase 1; NANS: NeuAc-9-P synthase; NANP: N-acetylneuraminate-9-phosphatase.

Possible Homo sapiens genes, matched automatically to the figure's text: SLC35A1, SLC35A5, SLC35A4, CMAS, NANS, NANP, SLC17A1, SLC17A9
